Category: 5-HT
Organism: Homo sapiens
Source: CellChatDB complex, pathway

Members (12):
1. HTR1A, HTR1B, HTR1D, HTR1E, HTR1F, HTR2A, HTR2B, HTR2C, HTR4, HTR5A, HTR6, HTR7